N-succinyl-L-glutamate amidohydrolase
KEGG reaction R00411

[Equation]
N-Succinyl-L-glutamate + H2O <=> L-Glutamate + Succinate

[Compounds]
  H2O (C00001, H2O)
  L-Glutamate (C00025, C5H9NO4)
  Succinate (C00042, C4H6O4)
  N-Succinyl-L-glutamate (C05931, C9H13NO7)

[Substrate-product pairs]
  L-Glutamate / N-Succinyl-L-glutamate (RC00064)
  Succinate / N-Succinyl-L-glutamate (RC00090)

[Pathways]
  Arginine and proline metabolism (map00330)
  Metabolic pathways (map01100)

[Modules]
  Arginine succinyltransferase pathway, arginine => glutamate (M00879)

[Enzymes]
  succinylglutamate desuccinylase (EC 3.5.1.96)

[Orthologs]
  succinylglutamate desuccinylase (astE, K05526): E. coli astE

[Cross-references]
  RHEA: 15172
